MNXR179481: RXN-6550

Reaction: Gibberellin A34 + CO2 + succinate = gibberellin A4 + 2-oxoglutarate + O2
Not balanced or not checked.

The same reaction in each source database:
- ModelSEED rxn30877 (RXN-6550; reac_872): O2 + 2-Oxoglutarate + GA4 = CO2 + Succinate + Gibberellin A34
